Complex: AGO2-DICER1-HSP90AB1-TARBP2 complex
Species: Homo sapiens
Database: CORUM
Synonyms: RISC-loading complex; RNA-induced silencing complex, RISC
Functions: RNA binding; cytoplasm; RNA processing; RNA biosynthetic process
Cell line: HEK293 cells
Purification: anti tag coimmunoprecipitation
Reference: PMID 16357216

Subunits (4):
- TARBP2 (TARBP2 subunit of RISC loading complex): RISC-loading complex subunit TARBP2
- DICER1 (dicer 1, ribonuclease III): Endoribonuclease Dicer
- HSP90AB1 (heat shock protein 90 alpha family class B member 1): Heat shock protein HSP 90-beta
- AGO2 (argonaute RISC catalytic component 2): Protein argonaute-2
